Dimethylallyl diphosphate biosynthesis in Photobacterium profundum (strain SS9)

Class: Isoprenoid biosynthesis

Sub-pathway: dimethylallyl diphosphate from (2E)-4-hydroxy-3-methylbutenyl diphosphate
Step 1 of 1: 4-hydroxy-3-methylbut-2-enyl diphosphate reductase, gene ispH (PBPRA0594), UniProt Q6LUK8, EC 1.17.7.4
  isopentenyl diphosphate + 2 oxidized [2Fe-2S]-[ferredoxin] + H2O = (2E)-4-hydroxy-3-methylbut-2-enyl diphosphate + 2 reduced [2Fe-2S]-[ferredoxin] + 2 H(+) [RHEA:24488]
  dimethylallyl diphosphate + 2 oxidized [2Fe-2S]-[ferredoxin] + H2O = (2E)-4-hydroxy-3-methylbut-2-enyl diphosphate + 2 reduced [2Fe-2S]-[ferredoxin] + 2 H(+) [RHEA:24825]
  Cofactors: [4Fe-4S] cluster
  Function: Catalyzes the conversion of 1-hydroxy-2-methyl-2-(E)-butenyl 4-diphosphate (HMBPP) into a mixture of isopentenyl diphosphate (IPP) and dimethylallyl diphosphate (DMAPP). Acts in the terminal step of the DOXP/MEP pathway for isoprenoid precursor biosynthesis.
  Evidence for the pathway: by sequence model

Sub-pathway: dimethylallyl diphosphate from isopentenyl diphosphate
Step 1 of 1: Isopentenyl-diphosphate Delta-isomerase, gene idi (PBPRA0469), UniProt Q6LUX5, EC 5.3.3.2
  isopentenyl diphosphate = dimethylallyl diphosphate [RHEA:23284]
  Cofactors: Mg(2+), Mn(2+)
  Location: Cytoplasm
  Evidence for the pathway: by sequence model
